Relations of Homo sapiens HAR1B in Comparative Toxicogenomics Database, through Pathway Commons

HAR1B is affected by cisplatin [PMID 27392435]; valproic acid [PMID 29154799].